# IKZF5
Organism: Homo sapiens
Identifier: Q9H5V7
Protein name: Zinc finger protein Pegasus

Regulation collected from pathway and interaction resources:
1. Binding partners, no direction known: CCDC85B [HPRD, SPIKE; PMID 16189514]; IKZF1 [HINT, Lit-BM-17; PMID 10978333, 30217970, 33961781]; IKZF2 [HPRD, SPIKE; PMID 10978333, 16189514]; IKZF3 [HINT, HPRD, IntAct, Lit-BM-17, SPIKE; PMID 10978333, 33961781, 25416956, 16189514]; IKZF4 [HINT, HPRD, Lit-BM-17; PMID 10978333, 33961781]; IKZF5 [HINT, HPRD; PMID 10978333, 16189514]; LDOC1 [HPRD, SPIKE; PMID 16189514]

Intercellular roles and location: intracellular